MNXR165497: aldehyde dehydrogenase (NADP(+))

Reaction: an aldehyde + NADP(+) + H2O = NADPH + a carboxylate
Not balanced or not checked.
Compounds:
- an aldehyde (MNXM277; chebi:17478), CHO*, charge 0, SMILES [*]C=O
- NADP(+) (MNXM5; chebi:58349), C21H25N7O17P3, charge -3, SMILES NC(=O)C1=CC=C[N+]([C@@H]2O[C@H](COP(=O)([O-])OP(=O)([O-])OC[C@H]3O[C@@H](N4C=NC5=C4N=CN=C5N)[C@H](OP(=O)([O-])[O-])[C@@H]3O)[C@@H](O)[C@H]2O)=C1
- H2O (WATER; mnx:WATER), H2O, charge 0, SMILES [H]O[H]
- NADPH (MNXM738702; chebi:57783), C21H26N7O17P3, charge -4, SMILES NC(=O)C1=CN([C@@H]2O[C@H](COP(=O)([O-])OP(=O)([O-])OC[C@H]3O[C@@H](N4C=NC5=C4N=CN=C5N)[C@H](OP(=O)([O-])[O-])[C@@H]3O)[C@@H](O)[C@H]2O)C=CC1
- a carboxylate (MNXM739611; chebi:29067), CO2*, charge -1, SMILES [*]C(=O)[O-]
EC numbers: 1.2.1.4 (aldehyde dehydrogenase (NADP(+))); 1.2.1.5 (aldehyde dehydrogenase [NAD(P)(+)])

The same reaction in each source database:
- Rhea 11888: an aldehyde + NADP(+) + H2O = a carboxylate + NADPH + 2 H(+)
